NAD+ metabolism at the host–virus interface
NAD+ metabolism at the host–virus interface. Prince Jhandai, et al. J Gen Virol. 2026;107(6). PMC13292451, F4

NAD+ metabolism and viral responses during HIV, ZIKV and HSV infection. (a) HIV: HIV infection enhances tryptophan degradation through activation of the KYNU pathway, contributing to immune exhaustion and a reduction in cellular NAD+ levels. Several PARPs regulate HIV replication: PARP1 exhibits a context-dependent role during HIV infection, inhibiting LTR-driven transcription and thereby exerting a proviral effect while also promoting viral DNA integration, which contributes to an antiviral outcome. In contrast, PARP13 restricts HIV replication by destabilizing viral RNA. SIRT1 suppresses Tat-induced HIV-1 LTR transactivation, thereby exerting an antiviral effect, but HIV Tat antagonizes SIRT1 activity to relieve this repression and promote viral transcription, whereas SIRT3 supports mitochondrial integrity. Increased CD38 expression further depletes NAD+ and promotes immune activation. (b) ZIKV: ZIKV infection leads to marked NAD+ depletion and oxidative stress, resulting in mitochondrial dysfunction and neuronal injury. Excessive PARP1 activation causes hyper-PARylation, contributing to neuronal cell death. PARP11 and PARP12 ADP-ribosylate ZIKV nonstructural proteins NS1 and NS3, promoting their proteasomal degradation, while PARP13 targets viral RNA; together, these mechanisms restrict viral replication. SIRT1 and SIRT2 regulate metabolic homeostasis, cytoskeletal organization and intracellular trafficking. Elevated CD38 activity exacerbates NAD+ loss, driving neuroinflammation and tissue damage. (c) HSV: HSV induces cellular stress responses that reduce NAD+ levels. PARP14 promotes antiviral IFN-β signalling. HSV proteins, including ICP0, inhibit poly (ADP-ribose) glycohydrolases (PARGs), leading to sustained PARP1 activity, increased NAD+ consumption and enhanced viral replication. Additionally, PARP5 (tankyrases) modulate ERK signalling through phosphorylation, further promoting HSV replication. SIRT2 negatively regulates the cGAS–STING DNA sensing pathway, reducing IFN-1 production and thereby promoting HSV replication. In contrast, SIRT1 acts in a context-dependent manner: it inhibits the cytoplasmic translocation of the DNA sensor IFI16, reducing IFN responses to HSV infection, and can also modulate NF-κB signalling, which may influence antiviral responses

Possible Homo sapiens genes, matched automatically to the figure's text: PARP14, PARP1, SIAH1, PARG, SIRT1, SIRT2, CGAS, SIRT3, IFI16, CD38
